EC 3.4.21.4: trypsin (BRENDA) (part 4 of 19)
Reaction: preferential cleavage: Arg-/-, Lys-/-

Substrates and products (continued):
- bovine M-proinsulin + H2O -> ? (insulin containing methionine at the N-terminus; product: cleaved at the K59R60-G61 bond of the C/A junction, but at the B/C junction cleavage occurs at the R31R32-E33 as well as the R31-R32E33 bond. Cleavage at the B/C junction is preferred (65%) over that at the C/A junction (35%)); Bos taurus [Gardner 2013]
- Bovine serum albumin + H2O -> ?; Bos taurus, Streptomyces griseus, Sus scrofa [Venkatesh 1998, Stosova 2008, Krenkova 2009, Miao 2009, Kalli 2008, Petritis 2009, Liu 2009]
- bovine serum albumin + H2O -> LVVSTQTALA + ?; Bos taurus [Kim 2009b]
- bovine skin DQ-collagen type I + H2O -> ?; Streptomyces griseus, Streptomyces omiyaensis [Uesugi 2011]
- calmodulin + H2O -> ?; Bos taurus [Kalli 2008]
- carbobenzoxy-L-Arg-7-amido-4-methylcoumarin + H2O -> carbobenzoxy-L-Arg + 7-amino-4-methylcoumarin; Tenebrio molitor, Musca domestica, Periplaneta americana, Diatraea saccharalis [Lopes 2006]
- carbonic anhydrase + H2O -> ?; Streptomyces griseus [Stosova 2008]
- casein + H2O -> ?; Bos taurus, Sus scrofa, Homo sapiens, Sitophilus zeamais, Sepia officinalis [Rick 1974, Kang 2005, Ye 2009, Zhang 2008b, Fang 2010a, Silva 2010, Balti 2009]
- casein + H2O -> ? (beta-casein, mutant enzymes K188E and K188Y cleave nearly 30 new peptide bonds compared to wild-type enzyme); Rattus norvegicus [Chobert 1998]
- Cbz-L-Arg-7-amido-4-methylcoumarin + H2O -> Cbz-L-Arg + 7-amino-4-methylcoumarin; Tenebrio molitor, Musca domestica, Periplaneta americana, Diatraea saccharalis [Lopes 2006]
- Collagen + H2O -> ? (trypsin has little activity against collagen); Sus scrofa [Sun 2008]
- Cry1Ab protoxin + H2O -> Cry1Ab toxin; Sesamia nonagrioides [Diaz-Mendoza 2007]
- Cytochrome c + H2O -> ?; Streptomyces griseus, Bos taurus [Stosova 2008, Krenkova 2009, Liu 2009]
- D-Phe-Pip-Arg 4-nitroanilide + H2O -> ?; Bos taurus [Hijikata-Okunomiya 2000]
- D-Phe-Pip-Arg 4-nitroanilide + H2O -> D-Phe-Pip-Arg + 4-nitroaniline; Bos taurus [Li 2008]
- D-Val-Leu-Arg-4-methylcoumarin 7-amide + H2O -> ?; Rattus norvegicus [Wang 1997]
- D-Val-Leu-Lys-4-methylcoumarin 7-amide + H2O -> ?; Rattus norvegicus [Wang 1997]
- D-Val-Leu-Lys-thiobenzyl ester + H2O -> ?; Rattus norvegicus [Wang 1997]
- enhanced green fluorescent protein-T1nb + H2O -> ?; Homo sapiens [Chen 2009]
- epithelial sodium channel + H2O -> ? (product: epithelial sodium channel cleavage and activation by isoform trypsin IV but not by trypsin I requires a critical cleavage site, i.e. Lys189 in the extracellular domain of the gamma-subunit); Homo sapiens [Haerteis 2014]
- epithelial sodium channel + H2O -> ? (trypsin activates epithelial sodium channels in native renal tubules); Mus musculus [Nesterov 2008]
- factor Xa + H2O -> ?; Streptomyces griseus [Page 2006]
- Fibronectin + H2O -> ?; Rattus norvegicus [Sha 2009]
- FITC-casein + H2O -> ? (fluorescence-labeled casein); Sus scrofa [Finehout 2005]
- gamma-crystallin + H2O -> ?; Bos taurus [Miao 2009]
- GDDSTPSILPAPRGYPGQV + H2O -> GDDSTPSILPAPR + GYPGQV; Homo sapiens [Knecht 2007]
- GERGFFYTPKT + H2O -> ? (insulin-derived peptide; product: cleavage at bond K-T); Bos taurus [Gardner 2013]
- GERGFFYTPKTRR + H2O -> ? (insulin-derived peptide; product: cleavage at bond K-T); Bos taurus [Gardner 2013]
- Glu-Gly-Arg-4-nitroanilide + H2O -> ?; Homo sapiens [Mitsudo 2003]
- glucose oxidase + H2O -> ?; Streptomyces griseus [Stosova 2008]
- Gly-Pro-Arg-p-nitroanilide + H2O -> Gly-Pro-Arg + p-nitroaniline; Homo sapiens [Szepessy 2006]
- glycogen phosphorylase b + H2O -> ?; Streptomyces griseus [Stosova 2008]
- GPNSKGRSLIGRLDTPYGGC + H2O -> GPNSKGR + SLIGRLDTPYGGC; Rattus norvegicus [Knecht 2007]
- Hemoglobin + H2O -> ?; Bos taurus, Streptomyces griseus [Rick 1974, Stosova 2008]
- high pathogenic hemagglutinin + H2O -> (not stated); Homo sapiens [Rungrotmongkol 2008]
- human cartilage collagen type II + H2O -> ?; Homo sapiens [Stenman 2005]
- human M-proinsulin + H2O -> ? (insulin containing methionine at the N-terminus; product: cleavage at the R31R32-E33 and K64R65-G66 bonds, i.e. B/C and C/A junctions. Cleavage at the B/C junction is preferred (65%) over that at the C/A junction (35%)); Bos taurus [Gardner 2013]
- human placenta DQ-collagen type IV + H2O -> ?; Streptomyces griseus, Streptomyces omiyaensis [Uesugi 2011]
- insulin + H2O -> ? (S-sulfonated B-chain of bovine insulin, only the linkages Arg22-Gly23 and Lys29-Ala30 are hydrolyzed); Astacus leptodactylus [Kleine 1972]
- insulin + H2O -> ? (oxidized A chain, and B chain); Streptomyces griseus [Olafson 1975]
- insulin + H2O -> ? (oxidized and S-aminomethylated B-chain of trypsin. The enzyme hydrolyzes peptide bonds in which the carbonyl group is contributed by Arg, Lys and S-2-aminoethyl-cysteine); Alces alces [Stevenson 1975]
- insulin -> ? (product: cleavage at bond K29-T30); Bos taurus [Gardner 2013]
- inter-alpha-trypsin inhibitor heavy chain H4 + H2O -> ? (inter-alpha-trypsin inhibitor heavy chain H4 is also a marker of acute ischemic stroke); Homo sapiens [Kashyap 2009]
- intestinal alkaline sphingomyelinase bound to mucosa + H2O -> free intestinal alkaline sphingomyelinase (cleavage at R440, first tryptic site upstream of signal anchor); Sus scrofa [Wu 2004]
- L-Phe-L-Pro-L-Arg-7-amido-4-methylcoumarin + H2O -> L-Phe-L-Pro-L-Arg + 7-amino-4-methylcoumarin; Homo sapiens [Song 2008]
- L-Phe-L-Val-L-Ile-(3-carbamoyl-4-nitrophenyl)-L-Arg-amide + H2O -> L-Phe-L-Val-L-Ile-L-Arg + 5-amino-2-nitrobenzamide; Bos taurus [Zablotna 2004]
- L-Phe-L-Val-L-Ile-N-(3-carbamoyl-4-nitrophenyl)-L-Arg-amide + H2O -> L-Phe-L-Val-L-Ile-L-Arg + 5-amino-2-nitrobenzamide; Bos taurus [Zablotna 2004]
- L-Phe-L-Val-L-Ile-N-(3-carbamoyl-4-nitrophenyl)-L-Lys-amide + H2O -> L-Phe-L-Val-L-Ile-L-Lys + 5-amino-2-nitrobenzamide; Bos taurus [Zablotna 2004]
- L-Phe-L-Val-L-Pro-N-(3-carbamoyl-4-nitrophenyl)-L-Arg-amide + H2O -> L-Phe-L-Val-L-Pro-L-Arg + 5-amino-2-nitrobenzamide; Bos taurus [Zablotna 2004]
- L-Phe-L-Val-L-Pro-N-(3-carbamoyl-4-nitrophenyl)-L-Lys-amide + H2O -> L-Phe-L-Val-L-Pro-L-Lys + 5-amino-2-nitrobenzamide; Bos taurus [Zablotna 2004]
- L-Tat (47-58) + H2O -> ? (trypsin significantly inactivates L-Tat (47-58)); Bos taurus [Jung 2008]
- low pathogenic hemagglutinin + H2O -> (not stated); Homo sapiens [Rungrotmongkol 2008]
- lubricin + H2O -> ?; Sus scrofa [Sun 2008]
- Lysozyme + H2O -> ?; Streptomyces griseus [Stosova 2008]
- M-diarginyl insulin + H2O -> ? (insulin containing methionine at the N-terminus; product: cleavage at bond K29-T30); Bos taurus [Gardner 2013]
- M-insulin -> ? (insulin containing methionine at the N-terminus; product: cleavage at bond K29-T30); Bos taurus [Gardner 2013]
- MeOSuc-Ala-Ala-Ala-Arg 4-nitroanilide + H2O -> MeOSuc-Ala-Ala-Ala-Arg + 4-nitroaniline; Gadus morhua [Stefansson 2010]
- MeOSuc-Ala-Ala-Arg 4-nitroanilide + H2O -> MeOSuc-Ala-Ala-Arg + 4-nitroaniline; Gadus morhua [Stefansson 2010]
- MeOSuc-Ala-Arg 4-nitroanilide + H2O -> MeOSuc-Ala-Arg + 4-nitroaniline; Gadus morhua [Stefansson 2010]
- Myoglobin + H2O -> ?; Streptomyces griseus [Stosova 2008]
- N-(p-tosyl)-Gly-Pro-Arg 4-nitroanilide + H2O -> N-(p-tosyl)-Gly-Pro-Arg + 4-nitroaniline; Homo sapiens [Haerteis 2014]
- N-acetyl-GTNRSSKGRSLIGKVDGTSHVTGKGVT-amide + H2O -> SLIGKVDGTSHVTGKGVT-amide + N-acetyl-GTNRSSKGR; Homo sapiens [Knecht 2007]
- N-alpha-benzoyl-DL-Arg-4-nitroanilide + H2O -> N-alpha-benzoyl-DL-Arg + 4-nitroaniline; Bos taurus, Drosophila melanogaster, Salmo salar, Scomberomorus sierra [Kang 2009, Kluchova 2009, Legowska 2008, Yaghmaei 2009, Pilpel 2008, Larsen 2008, Valdez-Melchor 2013]
- N-alpha-benzoyl-DL-Arg-4-nitroanilide + H2O -> N-alpha-benzoyl-DL-Arg + 4-nitroaniline (trypsin-specific substrate); Scirpophaga excerptalis [Christy 2009]
- N-alpha-benzoyl-DL-arginine-4-nitroanilide + H2O -> N-alpha-benzoyl-DL-arginine + 4-nitroaniline; Bos taurus, Homo sapiens [Santos 2008, Garbers 2007]
- N-alpha-benzoyl-DL-arginine-p-nitroanilide + H2O -> N-alpha-benzoyl-DL-arginine + p-nitroaniline; Sus scrofa, Bos taurus [Takekawa 2006, Mayoral 2009]
- N-alpha-benzoyl-L-Arg ethyl ester + H2O -> N-alpha-benzoyl-L-Arg + ethanol; Bos taurus, Sus scrofa [Villalonga 2005, Kang 2005]
- N-alpha-benzoyl-L-Arg methyl ester + H2O -> N-alpha-benzoyl-L-Arg + methanol; Sardinops melanostictus, Pleurogrammus azonus [Kishimura 2006]
- N-alpha-benzoyl-L-Arg-2-naphthylamide + H2O -> N-alpha-benzoyl-L-Arg + 2-naphthylamine; Sus scrofa [Zhang 2009]
- N-alpha-benzoyl-L-Arg-4-nitroanilide + H2O -> N-alpha-benzoyl-L-Arg + 4-nitroaniline; Spodoptera littoralis, Cancer pagurus, Rattus norvegicus, Bos taurus, Plutella xylostella, Diatraea saccharalis, Sus scrofa, Saccharopolyspora erythraea, Mus musculus [Lemeire 2008, Hehemann 2008, Yang 2008, Zhang 2008a, Yang 2009, Ramos 2008, Botelho-Junior 2008, Swanson 2008, Tubio 2009, Bania 2008, Kiser 2009, Demaude 2009, Chaudhary 2008, Kim 2009b]
- N-alpha-benzoyl-L-Arg-ethyl ester + H2O -> N-alpha-benzoyl-L-Arg + ethanol; Bos taurus, Sus scrofa [Cheung 2009, Otsuka 2009, Zhang 2008b]
- N-alpha-benzoyl-L-arginine 4-nitroanilide + H2O -> N-alpha-benzoyl-L-arginine + 4-nitroaniline; Bos taurus [Woodard 2003]
- N-alpha-benzoyl-L-arginine ethyl ester + H2O -> ?; Bos taurus, Homo sapiens, Boops boops [Treetharnmathurot 2008, Takekawa 2006, Fang 2010a, Barkia 2009]
- N-alpha-benzoyl-L-arginine ethyl ester + H2O -> N-alpha-benzoyl-L-arginine + ethanol; Sus scrofa, Bos taurus [Takekawa 2006, Hernandez-Nistal 2009, Fang 2010b]
- N-alpha-benzoyl-L-arginine-p-nitroanilide + H2O -> N-alpha-benzoyl-L-arginine + p-nitroaniline; Euphausia pacifica [Wu 2008]
- N-alpha-benzoyl-L-Lys-p-nitroanilide + H2O -> N-alpha-benzoyl-L-Lys + p-nitroaniline; Sus scrofa [Kiser 2009]
- N-alpha-benzoyl-L-Lys-p-nitroanilide + H2O -> N-alpha-benzoyl-L-Lys + p-nitroaniline (Streptomyces erythraeus trypsin has more than 1 order of magnitude greater amidase activity than mammalian trypsin); Saccharopolyspora erythraea [Kiser 2009]
- N-alpha-benzoyl-L-Phe-L-Val-L-Arg-4-nitroanilide + H2O -> N-alpha-benzoyl-L-Phe-L-Val-L-Arg + 4-nitroaniline; Drosophila melanogaster [Pilpel 2008]
- N-alpha-benzoyl-L-Pro-L-Phe-L-Arg-4-nitroanilide + H2O -> N-alpha-benzoyl-L-Pro-L-Phe-L-Arg + 4-nitroaniline; Drosophila melanogaster [Pilpel 2008]
- N-alpha-p-tosyl-L-Arg methyl ester + H2O -> N-alpha-p-tosyl-L-Arg + methanol; Sitophilus zeamais [Silva 2010]
- N-alpha-p-tosyl-L-arginine methyl ester + H2O -> N-alpha-p-tosyl-L-arginine + ?; Thunnus albacares [Klomklao 2006b]
- N-alpha-p-tosyl-L-arginine methyl ester + H2O -> N-alpha-p-tosyl-L-arginine + methanol; Gadus chalcogrammus, Bos taurus [Kishimura 2007, Ohshima 2008]
- N-benzoyl-DL-Arg-4-nitroanilide + H2O -> N-benzoyl-DL-Arg + 4-nitroaniline; Daphnia magna [von Elert 2004]
- N-benzoyl-DL-Arg-4-nitroanilide + H2O -> N-benzoyl-L-Arg + 4-nitroaniline; Bos taurus [Zablotna 2004]
- N-benzoyl-DL-arginine 4-nitroanilide + H2O -> N-benzoyl-DL-arginine + 4-nitroaniline; Gadus morhua, Bos taurus, Boops boops, Diplodus puntazzo, Sepia officinalis, Lutjanus vitta, Mustelus mustelus, Homo sapiens, Lutzomyia longipalpis [Stefansson 2010, Qi 2010, Barkia 2009, Kamaci 2010, Balti 2009, Guerrero-Beltran 2009, Khantaphant 2010, Bougatef 2010, Torbica 2010, Pereira 2009, Hashemi 2010, Wati 2010, Avanzo 2009, SantAnna 2009]
- N-benzoyl-DL-arginine 4-nitroanilide + H2O -> N-benzoyl-DL-arginine + 4-nitroaniline (a synthetic trypsin substrate); Spodoptera frugiperda, Ephestia kuehniella, Diatraea saccharalis, Anticarsia gemmatalis, Sitotroga cerealella, Corcyra cephalonica, Colossoma macropomum, Bos taurus, Sus scrofa [Macedo 2010, Marcuschi 2010, Prasad 2010, Kim 2010]
- N-benzoyl-DL-arginine-4-nitroanilide + H2O -> N-benzoyl-DL-arginine + 4-nitroaniline; Streptomyces griseus [Stosova 2008]
- N-benzoyl-DL-arginyl-4-nitroanilide + H2O -> ?; Bos taurus [Mello 2002]
- N-Benzoyl-L-Arg ethyl ester + H2O -> ?; Lymantria dispar, Oryctolagus cuniculus, Streptomyces griseus, Bos taurus [Valaitis 1995, Johnson 1976, Olafson 1975, Venkatesh 1998, Foucault 1974, Forbes 2007]
- N-benzoyl-L-Arg-4-nitroanilide + H2O -> N-benzoyl-L-Arg + 4-nitroaniline; Silurus glanis [Ulitina 2005]
- N-benzoyl-L-arginine 4-nitroanilide + H2O -> N-benzoyl-L-arginine + 4-nitroaniline (the trypsin-like proteinases from the resistant strains exhibited higher affinity for the substrate than the enzymes from the susceptible strains); Sitophilus zeamais [Silva 2010]
- N-benzoyl-L-arginine ethyl ester + H2O -> N-benzoyl-L-arginine + ethanol; Sus scrofa [Noguchi 2009]
- N-benzoyl-L-arginine-p-nitroanilide + H2O -> N-benzoyl-L-arginine + p-nitroaniline; Bos taurus [Treetharnmathurot 2008]
- N-benzoyl-L-isoleucyl-L-glutamyl-glycyl-L-arginine methyl ester + H2O -> N-benzoyl-L-isoleucyl-L-glutamyl-glycyl-L-arginine + methanol; Homo sapiens [Koistinen 2009]

References:
[Rick 1974] Rick, W. Trypsin (1974), Methods Enzym. Anal. , 3rd Ed. (Bergmeyer, H. U. , ed. ), 1, 1052-1063.
[Kleine 1972] Kleine, R.; Uhlig, H.; Kretschmer, K.; Marquardt, I. Reinigung und einige Eigenschaften des Trypsins vom Flusskrebs (1972), Enzymologia, 42, 155-173.
[Valaitis 1995] Valaitis, A. Gypsy moth midgut proteinases: purification and characterization of luminal trypsin, elastase and the brush border membrane leucine aminopeptidase (1995), Insect Biochem. Mol. Biol., 25, 139-149.
[Johnson 1976] Johnson, D.A. Purification and properties of rabbit trypsin (1976), Biochim. Biophys. Acta, 452, 482-487.
[Olafson 1975] Olafson, R.W.; Smilie, L.B. Enzymic and physicochemical properties of Streptomyces griseus trypsin (1975), Biochemistry, 14, 1161-1167.
[Wang 1997] Wang, E.C.W.; Hung, S.H.; Cahoon, M.; Hedstrom, L. The role of the Cys191-Cys220 disulfide bond in trypsin: new targets for engineering substrate specificity (1997), Protein Eng., 10, 405-411.
[Venkatesh 1998] Venkatesh, R.; Sundaram, P.V. Modulation of stability properties of bovine trypsin after in vitro structural changes with a variety of chemical modifiers (1998), Protein Eng., 11, 691-698.
[Chobert 1998] Chobert, J.M.; Briant, L.; Leonil, J.; Molle, D.; Haertle, T. Engineering of trypsin and its impact on beta-casein processing (1998), Nahrung, 42, 135-138.
[Foucault 1974] Foucault, G.; Seydoux, F.; Yon, J. Comparative kinetic properties of alpha, beta and psi form of trypsin (1974), Eur. J. Biochem., 47, 295-302.
[Stevenson 1975] Stevenson, K.J.; Voordouw, J.K. Characterization of trypsin and elastase from the moose (Alces alces) I. Amino acid composition and specificity towards polypeptides (1975), Biochim. Biophys. Acta, 386, 324-331.
[Mitsudo 2003] Mitsudo, K.; Jayakumar, A.; Henderson, Y.; Frederick, M.J.; Kang, Y.; Wang, M.; El-Naggar, A.K.; Clayman, G.L. Inhibition of serine proteinases plasmin, trypsin, subtilisin A, cathepsin G, and elastase by LEKTI: a kinetic analysis (2003), Biochemistry, 42, 3874-3881.
[Woodard 2003] Woodard, S.L.; Mayor, J.M.; Bailey, M.R.; Barker, D.K.; Love, R.T.; Lane, J.R.; Delaney, D.E.; McComas-Wagner, J.M.; Mallubhotla, H.D.; Hood, E.E.; Dangott, L.J.; Tichy, S.E.; Howard, J.A. Maize (Zea mays)-derived bovine trypsin: characterization of the first large-scale, commercial protein product from transgenic plants (2003), Biotechnol. Appl. Biochem., 38, 123-130.
[Hijikata-Okunomiya 2000] Hijikata-Okunomiya, A.; Tamao, Y.; Kikumoto, R.; Okamoto, S. Selective inhibition of trypsin by (2R,4R)-4-phenyl-1-[Nalpha-(7-methoxy-2-naphthalenesulfonyl)-L-arginyl]-2-piperidinecarboxylic acid (2000), J. Biol. Chem., 275, 18995-18999.
[Mello 2002] Mello, G.C.; Oliva, M.L.V.; Sumikawa, J.T.; Machado, O.L.T.; Marangoni, S.; Novello, J.C.; Macedo, M.L.R. Purification and characterization of a new trypsin inhibitor from Dimorphandra mollis seeds (2002), J. Protein Chem., 20, 625-632.
[Stenman 2005] Stenman, M.; Ainola, M.; Valmu, L.; Bjartell, A.; Ma, G.; Stenman, U.H.; Sorsa, T.; Luukkainen, R.; Konttinen, Y.T. Trypsin-2 degrades human type II collagen and is expressed and activated in mesenchymally transformed rheumatoid arthritis synovitis tissue (2005), Am. J. Pathol., 167, 1119-1124.
[Wu 2004] Wu, J.; Liu, F.; Nilsson, A.; Duan, R.D. Pancreatic trypsin cleaves intestinal alkaline sphingomyelinase from mucosa and enhances the sphingomyelinase activity (2004), Am. J. Physiol. Gastrointest. Liver Physiol., 287, G967-G973.
[Ulitina 2005] Ulitina, N.N.; Khablyuk, V.V.; Proskuryakov, M.T. Purification and properties of serine proteinases from European catfish Silurus glanis L. pancreas (2005), Appl. Biochem. Microbiol., 41, 139-144.
[Zablotna 2004] Zablotna, E.; Dysasz, H.; Lesner, A.; Jaskiewicz, A.; Kazmierczak, K.; Miecznikowska, H.; Rolka, K. A simple method for selection of trypsin chromogenic substrates using combinatorial chemistry approach (2004), Biochem. Biophys. Res. Commun., 319, 185-188.
[Page 2006] Page, M.J.; Bleackley, M.R.; Wong, S.; MacGillivray, R.T.; Di Cera, E. Conversion of trypsin into a Na(+)-activated enzyme (2006), Biochemistry, 45, 2987-2993.
[Villalonga 2005] Villalonga, M.L.; Reyes, G.; Fragoso, A.; Cao, R.; Fernandez, L.; Villalonga, R. Chemical glycosidation of trypsin with O-carboxymethyl-poly-beta-cyclodextrin: catalytic and stability properties (2005), Biotechnol. Appl. Biochem., 41, 217-223.
[von Elert 2004] von Elert, E.; Agrawal, M.K.; Gebauer, C.; Jaensch, H.; Bauer, U.; Zitt, A. Protease activity in gut of Daphnia magna: evidence for trypsin and chymotrypsin enzymes (2004), Comp. Biochem. Physiol. B Biochem. Mol. Biol., 137, 287-296.
[Kishimura 2006] Kishimura, H.; Hayashi, K.; Miyashita, Y.; Nonami, Y. Characteristics of trypsins from the viscera of true sardine (Sardinops melanostictus) and the pyloric ceca of arabesque greenling (Pleuroprammus azonus) (2006), Food Chem., 97, 65-70.
[Kang 2005] Kang, K.; Kan, C.; Yeung, A.; Liu, D. The properties of covalently immobilized trypsin on soap-free P(MMA-EA-AA) latex particles (2005), Macromol. Biosci., 5, 344-351.
[Finehout 2005] Finehout, E.J.; Cantor, J.R.; Lee, K.H. Kinetic characterization of sequencing grade modified trypsin (2005), Proteomics, 5, 2319-2321.
[Stosova 2008] Stosova, T.; Sebela, M.; Rehulka, P.; Sedo, O.; Havlis, J.; Zdrahal, Z. Evaluation of the possible proteomic application of trypsin from Streptomyces griseus (2008), Anal. Biochem., 376, 94-102.
[Wu 2008] Wu, Z.; Jiang, G.; Xiang, P.; Yang, D.; Wang, N. Purification and characterization of trypsin-like enzymes from North Pacific krill (Euphausia pacifica) (2008), Biotechnol. Lett., 30, 67-72.
[Klomklao 2006b] Klomklao, S.; Benjakul, S.; Visessanguan, W.; Kishimura, H.; Simpson, B.K.; Saeki, H. Trypsins from yellowfin tuna (Thunnus albacores) spleen: purification and characterization (2006), Comp. Biochem. Physiol. B Biochem. Mol. Biol., 144, 47-56.
[Forbes 2007] Forbes, R.T.; Barry, B.W.; Elkordy, A.A. Preparation and characterisation of spray-dried and crystallised trypsin: FT-Raman study to detect protein denaturation after thermal stress (2007), Eur. J. Pharm. Sci., 30, 315-323.
[Szepessy 2006] Szepessy, E.; Sahin-Toth, M. Human mesotrypsin exhibits restricted S1 subsite specificity with a strong preference for small polar side chains (2006), FEBS J., 273, 2942-2954.
[Kishimura 2007] Kishimura, H.; Klomklao, S.; Benjakul, S.; Chun, B. Characteristics of trypsin from the pyloric ceca of walleye pollock (Theragra chalcogramma) (2007), Food Chem., 106, 194-199.
[Lopes 2006] Lopes, A.R.; Juliano, M.A.; Marana, S.R.; Juliano, L.; Terra, W.R. Substrate specificity of insect trypsins and the role of their subsites in catalysis (2006), Insect Biochem. Mol. Biol., 36, 130-140.
[Santos 2008] Santos, A.M.; Santana, M.A.; Gomide, F.T.; Miranda, A.A.; Oliveira, J.S.; Boas, F.A.; Vasconcelos, A.B.; Bemquerer, M.P.; Santoro, M.M. Physical-chemical characterization and stability study of alpha-trypsin at pH 3.0 by differential scanning calorimetry (2008), Int. J. Biol. Macromol., 42, 278-284.
[Treetharnmathurot 2008] Treetharnmathurot, B.; Ovartlarnporn, C.; Wungsintaweekul, J.; Duncan, R.; Wiwattanapatapee, R. Effect of PEG molecular weight and linking chemistry on the biological activity and thermal stability of PEGylated trypsin (2008), Int. J. Pharm., 357, 252-259.
[Takekawa 2006] Takekawa, H.; Ina, C.; Sato, R.; Toma, K.; Ogawa, H. Novel carbohydrate-binding activity of pancreatic trypsins to N-linked glycans of glycoproteins (2006), J. Biol. Chem., 281, 8528-8538.
[Knecht 2007] Knecht, W.; Cottrell, G.S.; Amadesi, S.; Mohlin, J.; Skaregaerde, A.; Gedda, K.; Peterson, A.; Chapman, K.; Hollenberg, M.D.; Vergnolle, N.; Bunnett, N.W. Trypsin IV or mesotrypsin and p23 cleave protease-activated receptors 1 and 2 to induce inflammation and hyperalgesia (2007), J. Biol. Chem., 282, 26089-26100.
[Diaz-Mendoza 2007] Diaz-Mendoza, M.; Farinos, G.P.; Castanera, P.; Hernandez-Crespo, P.; Ortego, F. Proteolytic processing of native Cry1Ab toxin by midgut extracts and purified trypsins from the Mediterranean corn borer Sesamia nonagrioides (2007), J. Insect Physiol., 53, 428-435.
[Garbers 2007] Garbers, E.; Mitloehner, R.; Georgieva, R.; Baeumler, H. Activity of immobilized trypsin in the layer structure of polyelectrolyte microcapsules (PEMC) (2007), Macromol. Biosci., 7, 1243-1249.
[Ye 2009] Ye, X.; Bun Ng, T. A trypsin-chymotrypsin inhibitor with antiproliferative activity from small glossy black soybeans (2009), Planta Med., 75, 550-556.
[Cheung 2009] Cheung, A.H.; Wong, J.H.; Ng, T.B. Trypsin-chymotrypsin inhibitors from Vigna mungo seeds (2009), Protein Pept. Lett., 16, 277-284.
[Nesterov 2008] Nesterov, V.; Dahlmann, A.; Bertog, M.; Korbmacher, C. Trypsin can activate the epithelial sodium channel (ENaC) in microdissected mouse distal nephron (2008), Am. J. Physiol. Renal Physiol., 295, F1052-F1062.
[Rungrotmongkol 2008] Rungrotmongkol, T.; Decha, P.; Malaisree, M.; Sompornpisut, P.; Hannongbua, S. Comment on "Cleavage mechanism of the H5N1 hemagglutinin by trypsin and furin" [Amino Acids 2008, January 31, Doi: 10.1007/s00726-007-0611-3] (2008), Amino Acids, 35, 511-512.
[Krenkova 2009] Krenkova, J.; Lacher, N.A.; Svec, F. Highly efficient enzyme reactors containing trypsin and endoproteinase LysC immobilized on porous polymer monolith coupled to MS suitable for analysis of antibodies (2009), Anal. Chem., 81, 2004-2012.
[Mayoral 2009] Mayoral, J.G.; Alarcon, F.J.; Martinez, T.F.; Barranco, P.; Noriega, F. An improved end-point fluorimetric procedure for the determination of low amounts of trypsin activity in biological samples using rhodamine-110-based substrates (2009), Appl. Biochem. Biotechnol., 160, 1-8.
[Lemeire 2008] Lemeire, E.; Borovsky, D.; Van Camp, J.; Smagghe, G. Effect of Ace inhibitors and TMOF on growth, development, and trypsin activity of larval Spodoptera littoralis (2008), Arch. Insect Biochem. Physiol., 69, 199-208.
[Hehemann 2008] Hehemann, J.H.; Redecke, L.; Murugaiyan, J.; von Bergen, M.; Betzel, C.; Saborowski, R. Autoproteolytic stability of a trypsin from the marine crab Cancer pagurus (2008), Biochem. Biophys. Res. Commun., 370, 566-571.
[Song 2008] Song, G.; Zhou, M.; Chen, W.; Chen, T.; Walker, B.; Shaw, C. HV-BBI--a novel amphibian skin Bowman-Birk-like trypsin inhibitor (2008), Biochem. Biophys. Res. Commun., 372, 191-196.
[Miao 2009] Miao, A.; Dai, Y.; Ji, Y.; Jiang, Y.; Lu, Y. Liquid-chromatographic and mass-spectrometric identification of lens proteins using microwave-assisted digestion with trypsin-immobilized magnetic nanoparticles (2009), Biochem. Biophys. Res. Commun., 380, 603-608.
[Chen 2009] Chen, N.; Zou, J.; Wang, S.; Ye, Y.; Huang, Y.; Gadda, G.; Yang, J.J. Designing protease sensors for real-time imaging of trypsin activation in pancreatic cancer cells (2009), Biochemistry, 48, 3519-3526.
[Kang 2009] Kang, Z.; Jiang, J.H.; Wang, D.; Liu, K.; Du, L.F. Kunitz-type trypsin inhibitor with high stability from Spinacia oleracea L. seeds (2009), Biochemistry, 74, 102-109.
[Li 2008] Li, J.; Wu, J.; Wang, Y.; Xu, X.; Liu, T.; Lai, R.; Zhu, H. A small trypsin inhibitor from the frog of Odorrana grahami (2008), Biochimie, 90, 1356-1361.
[Yang 2008] Yang, L.; Dong, W.; He, J.; Ren, X.; Yan, W. Expression and purification of natural N-terminal recombinant bovine pancreatic trypsin inhibitor from Pichia pastoris (2008), Biol. Pharm. Bull., 31, 1680-1685.
[Kluchova 2009] Kluchova, K.; Zboril, R.; Tucek, J.; Pecova, M.; Zajoncova, L.; Safarik, I.; Mashlan, M.; Markova, I.; Jancik, D.; Sebela, M.; Bartonkova, H.; Bellesi, V.; Novak, P.; Petridis, D. Superparamagnetic maghemite nanoparticles from solid-state synthesis - Their functionalization towards peroral MRI contrast agent and magnetic carrier for trypsin immobilization (2009), Biomaterials, 30, 2855-2863.
[Legowska 2008] Legowska, A.; Bulak, E.; Wysocka, M.; Jaskiewicz, A.; Lesner, A.; Debowski, D.; Rolka, K. Peptomeric analogues of trypsin inhibitor SFTI-1 isolated from sunflower seeds (2008), Bioorg. Med. Chem., 16, 5644-5652.
[Zhang 2008a] Zhang, Y.; Kouzuma, Y.; Miyaji, T.; Yonekura, M. Purification, characterization, and cDNA cloning of a Bowman-Birk type trypsin inhibitor from Apios americana Medikus tubers (2008), Biosci. Biotechnol. Biochem., 72, 171-178.
[Kashyap 2009] Kashyap, R.S.; Nayak, A.R.; Deshpande, P.S.; Kabra, D.; Purohit, H.J.; Taori, G.M.; Daginawala, H.F. Inter-alpha-trypsin inhibitor heavy chain 4 is a novel marker of acute ischemic stroke (2009), Clin. Chim. Acta, 402, 160-163.
[Otsuka 2009] Otsuka, M.; Fukui, Y.; Ozaki, Y. Comparative evaluation of bioactivity of crystalline trypsin for drying by Fourier-transformed infrared spectroscopy (2009), Colloids Surf. B Biointerfaces, 69, 194-200.
[Yaghmaei 2009] Yaghmaei, M.; Hashemi, M.; Shikhzadeh, A.; Mokhtari, M.; Niazi, A.; Ghavami, S. Serum trypsin inhibitory capacity in normal pregnancy and gestational diabetes mellitus (2009), Diabetes Res. Clin. Pract., 84, 201-204.
[Pilpel 2008] Pilpel, N.; Nezer, I.; Applebaum, S.W.; Heifetz, Y. Mating-increases trypsin in female Drosophila hemolymph (2008), Insect Biochem. Mol. Biol., 38, 320-330.
[Yang 2009] Yang, L.; Fang, Z.; Dicke, M.; van Loon, J.J.; Jongsma, M.A. The diamondback moth, Plutella xylostella, specifically inactivates Mustard Trypsin Inhibitor 2 (MTI2) to overcome host plant defence (2009), Insect Biochem. Mol. Biol., 39, 55-61.
[Ramos 2008] Ramos, V.d.a..S.; Silva, G.d.e..S.; Freire, M.G.; Machado, O.L.; Parra, J.R.; Macedo, M.L. Purification and characterization of a trypsin inhibitor from Plathymenia foliolosa seeds (2008), J. Agric. Food Chem., 56, 11348-11355.
[Botelho-Junior 2008] Botelho-Junior, S.; Siqueira-Junior, C.L.; Jardim, B.C.; Machado, O.L.; Neves-Ferreira, A.G.; Perales, J.; Jacinto, T. Trypsin inhibitors in passion fruit (Passiflora f. edulis flavicarpa) leaves: accumulation in response to methyl jasmonate, mechanical wounding, and herbivory (2008), J. Agric. Food Chem., 56, 9404-9409.
[Swanson 2008] Swanson, K.C.; Kelly, N.; Salim, H.; Wang, Y.J.; Holligan, S.; Fan, M.Z.; McBride, B.W. Pancreatic mass, cellularity, and alpha-amylase and trypsin activity in feedlot steers fed diets differing in crude protein concentration (2008), J. Anim. Sci., 86, 909-915.
[Ohshima 2008] Ohshima, Y.; Suzuki, Y.; Nakatani, A.; Nohara, D. Refolding of fully reduced bovine pancreatic trypsin (2008), J. Biosci. Bioeng., 106, 345-349.
[Tubio 2009] Tubio, G.; Pico, G.A.; Nerli, B.B. Extraction of trypsin from bovine pancreas by applying polyethyleneglycol/sodium citrate aqueous two-phase systems (2009), J. Chromatogr. B, 877, 115-120.
[Jung 2008] Jung, H.J.; Jeong, K.S.; Lee, D.G. Effective antibacterial action of tat (47-58) by increased uptake into bacterial cells in the presence of trypsin (2008), J. Microbiol. Biotechnol., 18, 990-996.
[Sun 2008] Sun, Y.; Chen, M.Y.; Zhao, C.; An, K.N.; Amadio, P.C. The effect of hyaluronidase, phospholipase, lipid solvent and trypsin on the lubrication of canine flexor digitorum profundus tendon (2008), J. Orthop. Res., 26, 1225-1229.
[Bania 2008] Bania, J.; Kubiak, A.; Wojtachnio, K.; Polanowski, A. Pancreatic secretory trypsin inhibitor acts as an effective inhibitor of cysteine proteinases gingipains from Porphyromonas gingivalis (2008), J. Periodont. Res., 43, 232-236.
[Kalli 2008] Kalli, A.; Hakansson, K. Comparison of the electron capture dissociation fragmentation behavior of doubly and triply protonated peptides from trypsin, Glu-C, and chymotrypsin digestion (2008), J. Proteome Res., 7, 2834-2844.
[Kiser 2009] Kiser, J.Z.; Post, M.; Wang, B.; Miyagi, M. Streptomyces erythraeus trypsin for proteomics applications (2009), J. Proteome Res., 8, 1810-1817.
[Petritis 2009] Petritis, B.; Qian, W.J.; Camp, D.; Smith, R. A simple procedure for effective quenching of trypsin activity and prevention of 18O-labeling back-exchange (2009), J. Proteome Res., 8, 2157-2163.
[Demaude 2009] Demaude, J.; Leveque, M.; Chaumaz, G.; Eutamene, H.; Fioramonti, J.; Bueno, L.; Ferrier, L. Acute stress increases colonic paracellular permeability in mice through a mast cell-independent mechanism: Involvement of pancreatic trypsin (2009), Life Sci., 84, 847-852.
[Sha 2009] Sha, H.; Ma, Q.; Jha, R.K. Trypsin is the culprit of multiple organ injury with severe acute pancreatitis (2009), Med. Hypotheses, 72, 180-182.
[Zhang 2009] Zhang, B.; Wang, D.F.; Fan, Y.; Zhang, L.; Luo, Y. Affinity purification of trypsin inhibitor with anti-Aspergillus flavus activity from cultivated and wild soybean (2009), Mycopathologia, 167, 163-171.
[Koistinen 2009] Koistinen, H.; Koistinen, R.; Zhang, W.M.; Valmu, L.; Stenman, U.H. Nexin-1 inhibits the activity of human brain trypsin (2009), Neuroscience, 160, 97-102.
[Chaudhary 2008] Chaudhary, N.S.; Shee, C.; Islam, A.; Ahmad, F.; Yernool, D.; Kumar, P.; Sharma, A.K. Purification and characterization of a trypsin inhibitor from Putranjiva roxburghii seeds (2008), Phytochemistry, 69, 2120-2126.
[Christy 2009] Christy, L.A.; Arvinth, S.; Saravanakumar, M.; Kanchana, M.; Mukunthan, N.; Srikanth, J.; Thomas, G.; Subramonian, N. Engineering sugarcane cultivars with bovine pancreatic trypsin inhibitor (aprotinin) gene for protection against top borer (Scirpophaga excerptalis Walker) (2009), Plant Cell Rep., 28, 175-184.
[Hernandez-Nistal 2009] Hernandez-Nistal, J.; Martin, I.; Jimenez, T.; Dopico, B.; Labrador, E. Two cell wall Kunitz trypsin inhibitors in chickpea during seed germination and seedling growth (2009), Plant Physiol. Biochem., 47, 181-187.
[Zhang 2008b] Zhang, X.; Wang, H.; Ng, T.B. Isolation and characterization of a novel trypsin inhibitor from fresh lily bulbs (2008), Planta Med., 74, 546-550.
[Kim 2009b] Kim, B.C.; Lopez-Ferrer, D.; Lee, S.M.; Ahn, H.K.; Nair, S.; Kim, S.H.; Kim, B.S.; Petritis, K.; Camp, D.G.; Grate, J.W.; Smith, R.D.; Koo, Y.M.; Gu, M.B.; Kim, J. Highly stable trypsin-aggregate coatings on polymer nanofibers for repeated protein digestion (2009), Proteomics, 9, 1893-1900.
[Liu 2009] Liu, T.; Wang, S.; Chen, G. Immobilization of trypsin on silica-coated fiberglass core in microchip for highly efficient proteolysis (2009), Talanta, 77, 1767-1773.
[Larsen 2008] Larsen, A.K.; Seternes, O.M.; Larsen, M.; Aasmoe, L.; Bang, B. Salmon trypsin stimulates the expression of interleukin-8 via protease-activated receptor-2 (2008), Toxicol. Appl. Pharmacol., 230, 276-282.
[Macedo 2010] Macedo, M.L.; Durigan, R.A.; da Silva, D.S.; Marangoni, S.; Freire, M.G.; Parra, J.R. Adenanthera pavonina trypsin inhibitor retard growth of Anagasta kuehniella (Lepidoptera: Pyralidae) (2010), Arch. Insect Biochem. Physiol., 73, 213-231.
[Marcuschi 2010] Marcuschi, M.; Esposito, T.S.; Machado, M.F.; Hirata, I.Y.; Machado, M.F.; Silva, M.V.; Carvalho, L.B.; Oliveira, V.; Bezerra, R.S. Purification, characterization and substrate specificity of a trypsin from the Amazonian fish tambaqui (Colossoma macropomum) (2010), Biochem. Biophys. Res. Commun., 396, 667-673.
[Fang 2010a] Fang, E.F.; Wong, J.H.; Bah, C.S.; Lin, P.; Tsao, S.W.; Ng, T.B. Bauhinia variegata var. variegata trypsin inhibitor: from isolation to potential medicinal applications (2010), Biochem. Biophys. Res. Commun., 396, 806-811.
[Noguchi 2009] Noguchi, H.; Ueda, M.; Hayashi, S.; Kobayashi, N.; Okitsu, T.; Iwanaga, Y.; Nagata, H.; Liu, X.; Kamiya, H.; Levy, M.F.; Matsumoto, S. Comparison of trypsin inhibitors in preservation solution for islet isolation (2009), Cell Transplant., 18, 541-547.
[Silva 2010] Silva, L.B.; Reis, A.P.; Pereira, E.J.; Oliveira, M.G.; Guedes, R.N. Partial purification and characterization of trypsin-like proteinases from insecticide-resistant and -susceptible strains of the maize weevil, Sitophilus zeamais (2010), Comp. Biochem. Physiol. B, 155, 12-19.
[Stefansson 2010] Stefansson, B.; Helgadottir, L.; Olafsdottir, S.; Gudmundsdottir, A.; Bjarnason, J.B. Characterization of cold-adapted Atlantic cod (Gadus morhua) trypsin I--kinetic parameters, autolysis and thermal stability (2010), Comp. Biochem. Physiol. B, 155, 186-194.
[Qi 2010] Qi, R.F.; Liu, Z.X.; Xu, S.Q.; Zhang, L.; Shao, X.X.; Chi, C.W. Small peptides derived from the Lys active fragment of the mung bean trypsin inhibitor are fully active against trypsin (2010), FEBS J., 277, 224-232.
[Barkia 2009] Barkia, A.; Bougatef, A.; Nasri, R.; Fetoui, E.; Balti, R.; Nasri, M. Trypsin from the viscera of Bogue (Boops boops): isolation and characterisation (2009), Fish Physiol. Biochem., 36, 893-902.
[Kamaci 2010] Kamaci, H.O.; Suzer, C.; Coban, D.; Saka, S.; Firat, K. Organogenesis of exocrine pancreas in sharpsnout sea bream (Diplodus puntazzo) larvae: characterization of trypsin expression (2010), Fish Physiol. Biochem., 36, 993-1000.
[Balti 2009] Balti, R.; Barkia, A.; Bougatef, A.; Ktari, N.; Nasri, M. A heat-stable trypsin from the hepatopancreas of the cuttlefish (Sepia officinalis): Purification and characterisation (2009), Food Chem., 113, 146-154.
[Guerrero-Beltran 2009] Guerrero-Beltran, J.; Estrada-Giron, Y.; Swanson, B.; Barbosa-Canovas, G. Pressure and temperature combination for inactivation of soymilk trypsin inhibitors (2009), Food Chem., 116, 676-679.
[Khantaphant 2010] Khantaphant, S.; Benjakul, S. Purification and characterization of trypsin from the pyloric caeca of brownstripe red snapper (Lutjanus vitta) (2010), Food Chem., 120, 658-664.
[Bougatef 2010] Bougatef, A.; Balti, R.; Nasri, R.; Jellouli, K.; Souissi, N.; Nasri, M. Biochemical properties of anionic trypsin acting at high concentration of NaCl purified from the intestine of a carnivorous fish: smooth hound (Mustelus mustelus) (2010), J. Agric. Food Chem., 58, 5763-5769.
[Torbica 2010] Torbica, A.M.; Z?ivancev, D.R.; Nikolic, Z.T.; Dordevic, V.B.; Nikolovski, B.G. Advantages of the lab-on-a-chip method in the determination of the Kunitz trypsin inhibitor in soybean varieties (2010), J. Agric. Food Chem., 58, 7980-7985.
[Fang 2010b] Fang, E.F.; Wong, J.H.; Ng, T.B. Thermostable Kunitz trypsin inhibitor with cytokine inducing, antitumor and HIV-1 reverse transcriptase inhibitory activities from Korean large black soybeans (2010), J. Biosci. Bioeng., 109, 211-217.
[Pereira 2009] Pereira, H.J.; Salgado, M.C.; Oliveira, E.B. Immobilized analogues of sunflower trypsin inhibitor-1 constitute a versatile group of affinity sorbents for selective isolation of serine proteases (2009), J. Chromatogr. B, 877, 2039-2044.
[Hashemi 2010] Hashemi, M.; Mehrabifar, H.; Daliri, M.; Ghavami, S. Adenosine deaminase activity, trypsin inhibitory capacity and total antioxidant capacity in psoriasis (2010), J. Eur. Acad. Dermatol. Venereol., 24, 329-334.
[Wati 2010] Wati, R.K.; Theppakorn, T.; Benjakul, S.; Rawdkuen, S. Trypsin inhibitor from 3 legume seeds: fractionation and proteolytic inhibition study (2010), J. Food Sci., 75, C223-C228.
[Avanzo 2009] Avanzo, P.; Sabotic, J.; Anzlovar, S.; Popovic, T.; Leonardi, A.; Pain, R.H.; Kos, J.; Brzin, J. Trypsin-specific inhibitors from the basidiomycete Clitocybe nebularis with regulatory and defensive functions (2009), Microbiology, 155, 3971-3981.
[SantAnna 2009] SantAnna, M.; Diaz-Albiter, H.; Mubaraki, M.; Dillon, R.; Bates, P. Inhibition of trypsin expression in Lutzomyia longipalpis using RNAi enhances the survival of Leishmania (2009), Parasit. Vectors, 2, 62.
[Prasad 2010] Prasad, E.R.; Dutta-Gupta, A.; Padmasree, K. Purification and characterization of a Bowman-Birk proteinase inhibitor from the seeds of black gram (Vigna mungo) (2010), Phytochemistry, 71, 363-372.
[Kim 2010] Kim, D.S.; Lee, K.J.; Kim, J.B.; Kim, S.H.; Song, J.Y.; Seo, Y.W.; Lee, B.M.; Kang, S.Y. Identification of Kunitz trypsin inhibitor mutations using SNAP markers in soybean mutant lines (2010), Theor. Appl. Genet., 121, 751-760.
[Uesugi 2011] Uesugi, Y.; Usuki, H.; Arima, J.; Iwabuchi, M.; Hatanaka, T. Molecular dissection of Streptomyces trypsin on substrate recognition (2011), Biochim. Biophys. Acta, 1814, 1295-1304.
[Gardner 2013] Gardner, Q.A.; Younas, H.; Akhtar, M. Studies on the regioselectivity and kinetics of the action of trypsin on proinsulin and its derivatives using mass spectrometry (2013), Biochim. Biophys. Acta, 1834, 182-190.
[Haerteis 2014] Haerteis, S.; Krappitz, A.; Krappitz, M.; Murphy, J.; Bertog, M.; Krueger, B.; Nacken, R.; Chung, H.; Hollenberg, M.; Knecht, W.; Bunnett, N.; Korbmacher, C. Proteolytic activation of the human epithelial sodium channel by trypsin IV and trypsin I involves distinct cleavage sites (2014), J. Biol. Chem., 289, 19067-19078.
[Valdez-Melchor 2013] Valdez-Melchor, R.; Ezquerra-Brauer, J.; Cinco-Moroyoqui, F.; Castillo-Yanez, F.; Cardenas-Lopez, J. Purification and partial characterization of trypsin from the viscera of tropical sierra (Scomberomorus Sierra) from the Gulf of California (2013), J. Food Biochem., 37, 694-701.